Target: ACTN4+TLN2+VCL
Organism: Homo sapiens
Identifier: complex of O43707_P18206_Q9Y4G6

Regulation collected from pathway and interaction resources:
1. Signalling regulators without a cited paper, each activates ACTN4+TLN2+VCL: ILK+PTK2+PXN [KEGG-MEDICUS]

Intercellular roles and location: intracellular